Organism: Homo sapiens
Source: UniProt family, family

Members (23):
B3GALNT1, B3GALNT2, B3GALT1, B3GALT2, B3GALT4, B3GALT5, B3GALT6, B3GALT9, B3GLCT, B3GNT2, B3GNT3, B3GNT4, B3GNT5, B3GNT6, B3GNT7, B3GNT8, B3GNT9, C1GALT1, C1GALT1C1, C1GALT1C1L, LFNG, MFNG, RFNG

Category: Glycosyltransferase 31